G cgb00401 in Corynebacterium glutamicum ATCC 13032
Subsystem of iCBG21FR (BioModels MODEL2102050001), a genome-scale metabolic model of Corynebacterium glutamicum ATCC 13032. It holds 3 reactions and 3 genes.

1. Histidinol-phosphate transaminase, EC 2.6.1.9
   L-Glutamate + 3-(Imidazol-4-yl)-2-oxopropyl phosphate → 2-Oxoglutarate + L-Histidinol phosphate  (cytosol)
   Genes: lcl_NC_006958_1_prot_WP_011013481_1_218 or lcl_NC_006958_1_prot_WP_011014880_1_1993
   Rhea 23746, 23747; KEGG R03243; MetaNetX MNXR95852

2. Histidinol phosphate transaminase, EC 2.6.1.9
   L-Glutamate + 3-(Imidazol-4-yl)-2-oxopropyl phosphate ⇌ 2-Oxoglutarate + L-Histidinol phosphate  (cytosol)
   Genes: lcl_NC_006958_1_prot_WP_011013481_1_218
   Rhea 23746, 23747; KEGG R03243; MetaNetX MNXR95852

3. Prephenate dehydrogenase, EC 1.3.1.12
   Prephenate + NAD+ → NADH + 3-(4-Hydroxyphenyl)pyruvate + CO2  (cytosol)
   Genes: lcl_NC_006958_1_prot_WP_011013487_1_226
   Rhea 13872, 13871; KEGG R01728; MetaNetX MNXR103121